Pathway figure: Dual role for glucocorticoid-induced leucine zipper in glucocorticoid function: tumor growth promotion or suppression?
Paper: A dual role for glucocorticoid-induced leucine zipper in glucocorticoid function: tumor growth promotion or suppression?. Emira Ayroldi, et al. Cell Death Dis. 2018 May;9(5):463. PMC5916931, Fig. 4
Automatic matches of the figure's words to Homo sapiens gene names (unchecked): CD34, MT-CO2, GCGR, GC

Caption: Through its interaction with different molecules and/or pathways, GILZ has contrasting effects on cancer cells. By binding and inhibiting NF-κB and AP-1, GILZ may inhibit tumor-promoting factors (1); by binding and inhibiting the mammalian target of rapamycin complex-2 (mTORC2) and activating FOXO3Α-mediated transcription of the proapoptotic protein, Bim, GILZ increases the apoptosis induced by tyrosine kinase inhibitors (TKI) in chronic myeloid leukemia (CML) and increases apoptosis of CD34+ stem cells isolated from CML patients (2). In myeloma cells, through an unknown mechanism, GILZ mediates GC apoptotic effects (3). GILZ inhibits the proliferation of Ras-transformed-NIH-3T3 cells (through inhibition of the Ras pathway) (5). GILZ induction increased proliferation of leukemia cells (by increasing mitochondrial oxidative phosphorylation) (4), ovarian cancer cells (by activation of pAkt) (6), and murine dormant melanoma cells (via the inhibition of FOXO3A and its downstream target, the cyclin-dependent kinase inhibitor 1 [p21CIP1]) (7). In lung tumor cells, the data are conflicting: GILZ reduces the response to cyclopamine by affecting Hedgehog signaling, which is responsible for GILZ expression (8), but decreases the migration and invasion of lung cancer cells by binding and targeting hypoxia-responsive transcription factor-1α (HIF-1α) for proteasome degradation, thereby decreasing COX-2 expression (9). Red T-headed leaders indicate inhibition; green arrow-headed leaders indicate activation
